Organism: Homo sapiens

Regulation collected from pathway and interaction resources:
1. Signalling regulators without a cited paper, each activates [this gene product]: EGR1, MMP2 [Wang]
2. Signalling regulators without a cited paper, each inhibits [this gene product]: PLAU [Wang]
3. EGR1 (Early growth response protein 1) induces transcription of [this gene product] [ExTRI, Pavlidis2021, SIGNOR, TRRUST, DoRothEA confidence D; PMID 14522979, 15709168, 16007175, 16093249, 16901744, 17656651, 20403028, 22106160]
4. NFKB1 complex induces transcription of [this gene product] [ExTRI, TRRUST; PMID 14558943, 17715045, 22001963]
5. NFKB1 (Nuclear factor NF-kappa-B p105 subunit) induces transcription of [this gene product] [ExTRI, TRRUST, DoRothEA confidence D; PMID 14558943, 17715045, 22001963]
6. NFKB1+NFKB2 complex induces transcription of [this gene product] [ExTRI, TRRUST; PMID 14558943, 17715045, 22001963]
7. NFKB1+REL complex induces transcription of [this gene product] [ExTRI, TRRUST; PMID 14558943, 17715045, 22001963]
8. NFKB1+RELA complex induces transcription of [this gene product] [ExTRI, TRRUST; PMID 14558943, 17715045, 22001963]
9. NFKB1+RELB complex induces transcription of [this gene product] [ExTRI, TRRUST; PMID 14558943, 17715045, 22001963]
10. NFKB2 complex induces transcription of [this gene product] [ExTRI, TRRUST; PMID 14558943, 17715045, 22001963]
11. NFKB2+REL complex induces transcription of [this gene product] [ExTRI, TRRUST; PMID 14558943, 17715045, 22001963]
12. NFKB2+RELA complex induces transcription of [this gene product] [ExTRI, TRRUST; PMID 14558943, 17715045, 22001963]
13. NFKB2+RELB complex induces transcription of [this gene product] [ExTRI, TRRUST; PMID 14558943, 17715045, 22001963]
14. REL complex induces transcription of [this gene product] [ExTRI, TRRUST; PMID 14558943, 17715045, 22001963]
15. RELA complex induces transcription of [this gene product] [ExTRI, TRRUST; PMID 14558943, 17715045, 22001963]
16. RELA (Transcription factor p65) induces transcription of [this gene product] [ExTRI, TRRUST, DoRothEA confidence D; PMID 14558943, 17715045, 22001963]
17. RELA+RELB complex induces transcription of [this gene product] [ExTRI, TRRUST; PMID 14558943, 17715045, 22001963]
18. RELB complex induces transcription of [this gene product] [ExTRI, TRRUST; PMID 14558943, 17715045, 22001963]
19. REL+RELA complex induces transcription of [this gene product] [ExTRI, TRRUST; PMID 14558943, 17715045, 22001963]
20. REL+RELB complex induces transcription of [this gene product] [ExTRI, TRRUST; PMID 14558943, 17715045, 22001963]
21. POU4F1 (POU domain, class 4, transcription factor 1) induces transcription of [this gene product] [TRRUST, DoRothEA confidence D; PMID 16112651]
22. PPARG (Peroxisome proliferator-activated receptor gamma) induces transcription of [this gene product] [NTNU.Curated; PMID 22472882]
23. hsa-miR-1258 targets the mRNA of [this gene product] [miRTarBase, miRecords; PMID 21266359]
24. hsa-miR-219a-2-3p targets the mRNA of [this gene product] [miRTarBase; PMID 33968189]
25. Binding partners, no direction known: [this gene product] [HINT, HPRD; PMID 26575439, 28581485, 33073275, 35382258, 35881786, 36368497, 36453606, 36533564, 37368361, 37660465, 38118176, 12927802]

Intercellular roles and location: ecm regulator, extracellular, intracellular, receptor, secreted, secreted enzyme, secreted peptidase

Target: HPSE
Identifier: Q9Y251
Protein name: Heparanase